CG5196, CG5196 gene product from transcript CG5196-RA (Drosophila melanogaster)
============================================================

Lipid-related gene in the LIPID MAPS Proteome Database (LMP009084). Gene ID 41522. UniProt Q9VG80, Q8SWX8.

Synonyms: Dmel\CG5196
Map Location: 87B9-87B9
Catalytic Activity: Palmitoyl-CoA + [protein]-L-cysteine = [protein]-S-palmitoyl-L-cysteine + CoA.
Similarity: Belongs to the DHHC palmitoyltransferase family.
Similarity: Contains 1 DHHC-type zinc finger.
Similarity: Contains DHHC-type zinc finger.
GO function: protein-cysteine S-palmitoyltransferase activity (ISS); zinc ion binding (IEA)
GO process: Golgi organization (IMP); protein palmitoylation (ISS)
GO component: endomembrane system (IDA); endoplasmic reticulum (IDA); integral component of membrane (IEA)
Domains: Zinc finger, DHHC-type, palmitoyltransferase